Text mining of the figure suggests these Homo sapiens genes: FZD4, NMUR1, LPAR3, LGR6, MRGPRX3, MRGPRX4, GPR151, OXER1, GPRC6A, MRGPRX1, VN1R17P, GPR166P, GRM1, GRM2, GRM3, GRM4, GRM5, GRM6, GRM7, GRM8, CASR, GABBR1, GABBR2, GPR156, GPR158, GPR179, GPRC5A, GPRC5B, GPRC5C, GPRC5D, HSPG2, PLCE1, PLCZ1, PLCB1, PLCB2, PLCB3, PLCB4, PLCD1, PLCD3, PLCD4, PLCG1, PLCG2, PRRT2, PRKCA, PRKCB, PRKCD, PRKCE, PRKCG, PRKCH, PRKCI, PRKCQ, PRKCZ, PRKD3

Caption: PKC activation pathway. Note that straight arrowheads indicate activation and blunt arrows indicate inhibitory activity. Typically begins with ligand-based activation of a G-protein Coupled Receptor (GPCR). This is followed by alpha subunit dissociation from the GPCR and activation of phospholipase C (PLC), which in turn cleaves PIP2 into IP3 and diacylglycerol (DAG). IP3 mediates calcium release from smooth ER stores. DAG directly activates membrane-bound protein kinase C (PKC), which activates an assortment of intracellular substrates via phosphorylation. Calcium may directly co-activate PKC, or enhance PKC-mediated effects via calcium-binding proteins such as calmodulin. Created in BioRender. Kant, S. (2025) https://BioRender.com/rovtois
Paper: Protein kinase C and endothelial dysfunction in select vascular diseases. Shawn Kant, et al. Front Cardiovasc Med. 2025;12(NA). PMC12414950, F1
Pathway figure: PKC activation pathway
